Organism: Homo sapiens
Source: CollecTRI2
Regulator class: candidate transcription cofactor
Content: signed links from curated resources and from text mining of abstracts (ExTRI2); counts in brackets are statements of an increase or a decrease

Activated targets (14):
- AIP (AHR interacting HSP90 co-chaperone): ExTRI2; PMID 27253664
- ATXN3 (ataxin 3): ExTRI2; PMID 31783119
- CDK2 (cyclin dependent kinase 2): ExTRI2; PMID 7553852
- CDKN1A (cyclin dependent kinase inhibitor 1A): ExTRI2; PMID 12730199, 22484732, 31002342
- CTNNB1 (catenin beta 1): ExTRI2 (2 up, 0 down); PMID 34478796, 16778892, 19066453
- DEPTOR (DEP domain containing MTOR interacting protein): ExTRI2; PMID 31002342
- HNF4A (hepatocyte nuclear factor 4 alpha): ExTRI2; PMID 15996101
- KITLG (KIT ligand): ExTRI2; PMID 37028429
- MSLN (mesothelin): ExTRI2; PMID 32232159
- NFKBIA (NFKB inhibitor alpha): ExTRI2; PMID 31002342, 19180189
- NOS2 (nitric oxide synthase 2): ExTRI2; PMID 12595462
- SKP2 (S-phase kinase associated protein 2): ExTRI2; PMID 27835873
- SLC18A2 (solute carrier family 18 member A2): ExTRI2; PMID 19748892
- YAP1 (Yes1 associated transcriptional regulator): ExTRI2 (2 up, 0 down); PMID 33292299

Repressed targets (21):
- EIF2AK2 (eukaryotic translation initiation factor 2 alpha kinase 2): ExTRI2 (0 up, 2 down); PMID 27122577, 26837067
- BCL6 (BCL6 transcription repressor): ExTRI2; PMID 22113614
- NFE2L2 (NFE2 like bZIP transcription factor 2): ExTRI2; PMID 26122708
- NMNAT2 (nicotinamide nucleotide adenylyltransferase 2): ExTRI2; PMID 27732853
- MCM3 (minichromosome maintenance complex component 3): ExTRI2; PMID 30316513
- JUN (Jun proto-oncogene, AP-1 transcription factor subunit): ExTRI2; PMID 20826802
- MTOR (mechanistic target of rapamycin kinase): ExTRI2; PMID 31119177, 20826802
- FBXW7 (F-box and WD repeat domain containing 7): ExTRI2; PMID 34737211, 33824312, 36104351, 10022863
- RASSF1 (Ras association domain family member 1): ExTRI2 (0 up, 3 down); PMID 33292299
- EGFR (epidermal growth factor receptor): ExTRI2 (0 up, 2 down); PMID 27251275, 27354270
- CDH1 (cadherin 1): ExTRI2; PMID 34080260, 26474281
- DCTN6 (dynactin subunit 6): ExTRI2 (1 up, 3 down); PMID 15014503, 34080260, 22484732, 16338391, 31002342
- USP37 (ubiquitin specific peptidase 37): ExTRI2; PMID 23027877
- FBXO5 (F-box protein 5): ExTRI2; PMID 15148369
- CENPE (centromere protein E): ExTRI2; PMID 16682006
- EEF2K (eukaryotic elongation factor 2 kinase): ExTRI2; PMID 29050305
- CCND1 (cyclin D1): ExTRI2 (1 up, 1 down); PMID 20439707, 33656636, 29279382
- MYC (MYC proto-oncogene, bHLH transcription factor): ExTRI2; PMID 20826802
- LPCAT1 (lysophosphatidylcholine acyltransferase 1): ExTRI2; PMID 21068446
- NRF1 (nuclear respiratory factor 1): ExTRI2; PMID 21953459
- CCNE1 (cyclin E1): ExTRI2 (0 up, 4 down); PMID 33731859, 33290867, 32106628

Targets with no sign in the literature, given a positive sign by the database's default rules (34):
- IRAK1 (interleukin 1 receptor associated kinase 1): ExTRI2; PMID 22851693
- LRRK2 (leucine rich repeat kinase 2): ExTRI2; PMID 27890708
- SIRPA (signal regulatory protein alpha): ExTRI2; PMID 14701835
- NABP2 (nucleic acid binding protein 2): ExTRI2; PMID 25249620
- STIL (STIL centriolar assembly protein): ExTRI2; PMID 29445034
- CARM1 (coactivator associated arginine methyltransferase 1): ExTRI2; PMID 27309807
- CCNB1 (cyclin B1): ExTRI2; PMID 26474281
- CCNF (cyclin F): ExTRI2; PMID 28954236, 23182110
- CDKN1B (cyclin dependent kinase inhibitor 1B): ExTRI2; PMID 26474281, 17557977
- SOX9 (SRY-box transcription factor 9): ExTRI2; PMID 27625374
- FBXL20 (F-box and leucine rich repeat protein 20): ExTRI2; PMID 32898767
- KDM4A (lysine demethylase 4A): ExTRI2; PMID 21757720
- HNRNPD (heterogeneous nuclear ribonucleoprotein D): ExTRI2; PMID 23530064
- TOB1 (transducer of ERBB2, 1): ExTRI2; PMID 21130766
- FBXW11 (F-box and WD repeat domain containing 11): ExTRI2; PMID 25332235
- CDC34 (cell division cycle 34, ubiquitin conjugating enzyme): ExTRI2; PMID 19126550
- BRCA1 (BRCA1 DNA repair associated): ExTRI2; PMID 23086937
- CDKN1C (cyclin dependent kinase inhibitor 1C): ExTRI2; PMID 12925736
- BTRC (beta-transducin repeat containing E3 ubiquitin protein ligase): ExTRI2; PMID 30425236
- PFKFB3 (6-phosphofructo-2-kinase/fructose-2,6-biphosphatase 3): ExTRI2; PMID 22835215
- MGAT1 (alpha-1,3-mannosyl-glycoprotein 2-beta-N-acetylglucosaminyltransferase): ExTRI2; PMID 21247092
- DRG2 (developmentally regulated GTP binding protein 2): ExTRI2; PMID 22450327
- TP53 (tumor protein p53): ExTRI2; PMID 19509332
- AR (androgen receptor): ExTRI2; PMID 37904950
- STAT3 (signal transducer and activator of transcription 3): ExTRI2; PMID 27835873
- TWIST1 (twist family bHLH transcription factor 1): ExTRI2; PMID 23375009
- ING4 (inhibitor of growth family member 4): ExTRI2; PMID 25792601
- FBXO2 (F-box protein 2): ExTRI2; PMID 27932386
- CREB3L1 (cAMP responsive element binding protein 3 like 1): ExTRI2; PMID 23955342
- FLI1 (Fli-1 proto-oncogene, ETS transcription factor): ExTRI2; PMID 22328159
- FBXO21 (F-box protein 21): ExTRI2; PMID 26085330
- ARID1A (AT-rich interaction domain 1A): ExTRI2; PMID 26400522
- FBXL5 (F-box and leucine rich repeat protein 5): ExTRI2; PMID 31229404
- PTTG1 (PTTG1 regulator of sister chromatid separation, securin): ExTRI2; PMID 15014503

Regulator: SKP1 (S-phase kinase associated protein 1)
